Mgll: innate immunity interactions
Curated in InnateDB. Organism: Mus musculus.

- Sox2 interacts with Mgll (physical association; Mgll dna). chromatin immunoprecipitation assay, squamous epithelial cell, squamous cell carcinoma cell, PMID 24909994